Organism: Escherichia coli O8 (strain IAI1)

Member: Lipoprotein signal peptidase, gene lspA (ECIAI1_0028), UniProt B7M0C3, EC 3.4.23.36
  Release of signal peptides from bacterial membrane prolipoproteins. Hydrolyzes -Xaa-Yaa-Zaa-|-(S,diacylglyceryl)Cys-, in which Xaa is hydrophobic (preferably Leu), and Yaa (Ala or Ser) and Zaa (Gly or Ala) have small, neutral side chains.
  Location: Cell inner membrane; Multi-pass membrane protein
  Evidence for the pathway: by sequence model

Pathway: lipoprotein biosynthesis (signal peptide cleavage) (protein modification) in Escherichia coli O8 (strain IAI1).
